A drug

Properties:
* Formula: C19H27N5O4
* Exact mass: 389.2063
* Mol weight: 389.45

Efficacy:
* Antidysuria, Antihypertensive, alpha1-Adrenergic receptor antagonist

Targets:
* ADRA1A

Pathways of the targets:
* cGMP-PKG signaling pathway (hsa04022)
* Neuroactive ligand-receptor interaction (hsa04080)
* Vascular smooth muscle contraction (hsa04270)

Metabolism:
* Enzyme: CYP3A4

Class:
* Cardiovascular agent
* DG01466  Adrenergic receptor antagonist
* DG01465  alpha-Adrenergic receptor antagonist
* DG01457  alpha1-Adrenergic receptor antagonist
* Metabolizing enzyme substrate
* DG01633  CYP3A/CYP3A4 substrate
* DG02913  CYP3A4 substrate

This drug is Alfuzosin (INN).
KEGG drug D07124
Also called: Xatral (TN)

Classification:
* Anatomical Therapeutic Chemical (ATC) classification > G GENITO URINARY SYSTEM AND SEX HORMONES > G04 UROLOGICALS > G04C DRUGS USED IN BENIGN PROSTATIC HYPERTROPHY > G04CA Alpha-adrenoreceptor antagonists > G04CA01 Alfuzosin
* Drug groups > Cardiovascular agent > DG01466  Adrenergic receptor antagonist > DG01465  alpha-Adrenergic receptor antagonist > DG01457  alpha1-Adrenergic receptor antagonist > DG00489  Alfuzosin
* Drug groups > Metabolizing enzyme substrate > DG01633  CYP3A/CYP3A4 substrate > DG02913  CYP3A4 substrate > DG00489  Alfuzosin
* Target-based classification of drugs > G Protein-coupled receptors > Rhodopsin family > Adrenaline > ADRA1A
* Drug metabolizing enzymes and transporters [br08309.html] > Drug metabolizing enzymes

Comment:
* Prazosin derivative
* ATC code: G04CA01
* Chemical structure group: DG00489
* Product (DG00489): D01692<US>

Cross-references:
* CAS: 81403-80-7
* PubChem: 51091463
* ChEBI: 51141
* LigandBox: D07124
* J-GLOBAL: J34.501F
